bopindolol
Rattus norvegicus, Comparative Toxicogenomics Database, MeSH C036007

Effects on cell and tissue processes:
- bopindolol inhibits the reaction [Hydrogen Peroxide results in increased membrane lipid catabolic process], in Liver, Subcellular Fractions (PMID 7474556)
- bopindolol results in decreased regulation of blood pressure, in Blood Vessels (PMID 8097742)
- bopindolol results in decreased regulation of heart rate, in Heart (PMID 8097742)
